Candidate Homo sapiens genes, from OCR of the figure and alias matching: MAPK11, MAPK8, MAPK10, MAPK13, MAPK3, MAPK12, MAPK9, MAPK1, MAPK14, NFKBIA, SRC, IK, MRGPRD

Caption: Alamandine inhibits leptin expression, which is mediated by Gq/11 and cytotoxic signal transduction pathways, ultimately resulting in the induction of NO expression. See text for more detail.
Paper: Alamandine reduces leptin expression through the c-Src/p38 MAP kinase pathway in adipose tissue. Tsuyoshi Uchiyama, et al. PLoS One. 2017;12(6):e0178769. PMC5462406, F7
Pathway figure: Alamandine reduces leptin expression through the c-Src/p38 MAP kinase pathway in adipose tissue
